Receptor: PLGRKT
Organism: Homo sapiens
Protein name: Plasminogen receptor (KT)

Ligands in cell-cell communication lists:
1. PLG (Plasminogen): listed by Baccin 2019 (via LIANA), CellTalkDB, Cellinker (via LIANA), ConnectomeDB2025, EMBRACE (via LIANA), ICELLNET v2, LIANA consensus, LRdb, NicheNet v2, OmniPath ligrecextra, Ramilowski 2015, connectomeDB2020, iTALK; secreted ligand; inferred from the human pair; literature supported; PMID 25568918, 19897580